# Cullin-RING E3 ubiquitin ligase complex (ASB9, CUL5, TCEB1, TCEB2)

Organism: Homo sapiens
Source: CORUM
Cell line: human proteins coexpressed in E.coli
Purification: biophysical; mass spectrometry studies of complexes
Reference: PMID 23837592

Cullin RING E3 ubiquitin ligase (CRL) complexes catalyze the specific polyubiquitination of cellular proteins to target them for degradation by the proteasome. ASB9 is unstable alone but forms a stable ternary complex with EloBC that binds with high affinity to the Cullin 5 N-terminal domain (Cul5NTD) but not to Cul2NTD. The application of several biophysical techniques are described including differential scanning fluorimetry, isothermal titration calorimetry (ITC), nanoelectrospray ionization, and ion-mobility mass spectrometry (IM-MS) to provide structural and thermodynamic information for the quaternary ASB CRL complex.

Subunits (4):
- ASB9 (ankyrin repeat and SOCS box containing 9): Ankyrin repeat and SOCS box protein 9
- CUL5 (cullin 5): Cullin-5
- ELOB (elongin B): Elongin-B
- ELOC (elongin C): Elongin-C

Synonyms: ASB9-ELOBC-CUL5 quaternary complex; CRL
Functions: protein polyubiquitination; cullin-RING ubiquitin ligase complex; Cul5-RING ubiquitin ligase complex
